CO-methylating acetyl-CoA synthase
Rhea reaction RHEA:45212

Enzyme classification: EC 2.3.1.169, CO-methylating acetyl-CoA synthase
Equation: Co(I)-[corrinoid Fe-S protein] + acetyl-CoA + H(+) = methyl-Co(III)-[corrinoid Fe-S protein] + CO + CoA
Left side:
- Co(I)-[corrinoid Fe-S protein]: GENERIC:11110; reactive part Co(+) (CHEBI:85033)
- acetyl-CoA [acetyl-CoA(4−)]: CHEBI:57288; formula C23H34N7O17P3S, charge -4; SMILES CC(=O)SCCNC(=O)CCNC(=O)[C@H](O)C(C)(C)COP(=O)([O-])OP(=O)([O-])OC[C@H]1O[C@@H](n2cnc3c(N)ncnc32)[C@H](O)[C@@H]1OP(=O)([O-])[O-]
- H(+) [hydron]: CHEBI:15378; formula H, charge 1; SMILES [H+]
Right side:
- methyl-Co(III)-[corrinoid Fe-S protein]: GENERIC:11111; reactive part methyl-Co(III) (CHEBI:85035)
- CO [carbon monoxide]: CHEBI:17245; formula CO, charge 0; SMILES [C-]#[O+]
- CoA [coenzyme A(4−)]: CHEBI:57287; formula C21H32N7O16P3S, charge -4; SMILES CC(C)(COP(=O)([O-])OP(=O)([O-])OC[C@H]1O[C@@H](n2cnc3c(N)ncnc32)[C@H](O)[C@@H]1OP(=O)([O-])[O-])[C@@H](O)C(=O)NCCC(=O)NCCS
Reaction SMILES (left to right): [Co+].CC(=O)SCCNC(=O)CCNC(=O)[C@H](O)C(C)(C)COP(=O)([O-])OP(=O)([O-])OC[C@H]1O[C@@H](N2C=NC3=C2N=CN=C3N)[C@H](O)[C@@H]1OP(=O)([O-])[O-].[H+]>>C[Co+2].[C-]#[O+].CC(C)(COP(=O)([O-])OP(=O)([O-])OC[C@H]1O[C@@H](N2C=NC3=C2N=CN=C3N)[C@H](O)[C@@H]1OP(=O)([O-])[O-])[C@@H](O)C(=O)NCCC(=O)NCCS
Status: approved, chemically balanced.
Gene Ontology function: GO:0043884 CO-methylating acetyl-CoA synthase activity
Cross-references: MetaCyc ACETYLSYNCLTH-RXN; KEGG R08433
Comment: As the precise nature of the corrinoid is not known, it has not been included in the reactive part of the [corrinoid Fe-S protein] macromolecule.

Enzymes curated in Swiss-Prot (12 proteins, 8 organisms):
- Archaeoglobus fulgidus (strain ATCC 49558 / DSM 4304 / JCM 9628 / NBRC 100126 / VC-16): cdhC, Acetyl-CoA decarbonylase/synthase complex subunit beta (O29868; experimental; PMID:9575239)
- Methanosarcina thermophila: cdhC1, Acetyl-CoA decarbonylase/synthase complex subunit beta 1 (P72021; by sequence model); cdhC2, Acetyl-CoA decarbonylase/synthase complex subunit beta 2 (Q9V2Z4; experimental; PMID:12464601)
- Neomoorella thermoacetica (Clostridium thermoaceticum): Carbon monoxide dehydrogenase/acetyl-CoA synthase subunit alpha (P27988; experimental; PMID:12386327)
- Methanocaldococcus jannaschii (strain ATCC 43067 / DSM 2661 / JAL-1 / JCM 10045 / NBRC 100440) (Methanococcus jannaschii): cdhC1, Acetyl-CoA decarbonylase/synthase complex subunit beta 1 (Q57616; by sequence model); cdhC2, Acetyl-CoA decarbonylase/synthase complex subunit beta 2 (Q57620; by sequence model)
- Methanopyrus kandleri (strain AV19 / DSM 6324 / JCM 9639 / NBRC 100938): cdhC, Acetyl-CoA decarbonylase/synthase complex subunit beta (Q8TXF4; by sequence model)
- Methanosarcina acetivorans (strain ATCC 35395 / DSM 2834 / JCM 12185 / C2A): cdhC2, Acetyl-CoA decarbonylase/synthase complex subunit beta 2 (Q8TJC4; by sequence model); cdhC1, Acetyl-CoA decarbonylase/synthase complex subunit beta 1 (Q8TRZ6; by sequence model)
- Methanosarcina mazei (strain ATCC BAA-159 / DSM 3647 / Goe1 / Go1 / JCM 11833 / OCM 88) (Methanosarcina frisia): cdhC2, Acetyl-CoA decarbonylase/synthase complex subunit beta 2 (Q8PV85; by sequence model); cdhC1, Acetyl-CoA decarbonylase/synthase complex subunit beta 1 (Q8PZ11; by sequence model)
- Methanothermobacter thermautotrophicus (strain ATCC 29096 / DSM 1053 / JCM 10044 / NBRC 100330 / Delta H) (Methanobacterium thermoautotrophicum): cdhC, Acetyl-CoA decarbonylase/synthase complex subunit beta (O27745; by sequence model)

Literature: PMID:12464601, PMID:2984190, PMID:9575239, PMID:12386327
